Reaction: Ceramide 2-aminoethylphosphonate + CMP = CMP-(2-aminoethyl)phosphonate + Ceramide
Not balanced or not checked.
Compounds:
- Ceramide 2-aminoethylphosphonate (MNXM10907; keggC:C05681), C21H42N2O5P*, charge 0, SMILES [*]C(=O)N[C@@H](COP(=O)(O)CCN)[C@H](O)/C=C/CCCCCCCCCCCCC
- CMP (MNXM1103302; chebi:60377), C9H12N3O8P, charge -2, SMILES NC1=NC(=O)N([C@@H]2O[C@H](COP(=O)([O-])[O-])[C@@H](O)[C@H]2O)C=C1
- CMP-(2-aminoethyl)phosphonate (MNXM1103498; chebi:147307), C11H19N4O10P2, charge -1, SMILES NC1=NC(=O)N([C@@H]2O[C@H](COP(=O)([O-])OP(=O)([O-])CC[NH3+])[C@@H](O)[C@H]2O)C=C1
- Ceramide (MNXM1105911; seedM:cpd00167), C19H36NO3*, charge 0, SMILES [*]C(=O)N[C@@H](CO)[C@H](O)/C=C/CCCCCCCCCCCCC

The same reaction in each source database:
- ModelSEED: Ceramide + CMPciliatine = CMP + H+ + Ceramide ciliatine

Names: R04921
EC numbers: 2.7.8.-
Source identifiers: ModelSEED rxn03369
MetaNetX MNXR191263
